OxyC-tricyclic (cpd36925) in ModelSEED biochemistry

formula C33H38N4O14PR2S, charge -1; SMILES *[NH2+][C@@H](COP(=O)([O-])OCC(C)(C)[C@@H](O)C(=O)NCCC(=O)NCCSC(=O)Cc1cc2cc3cccc(O)c3c([O-])c2c(O)c1C(=O)CC(N)=O)C(*)=O

Synonyms: [3-(2-carbamoylacetyl)-4,5,10-trihydroxyanthracen-2-yl]acetyl-[OxyC acyl-carrier protein]; nonaketamide tricyclic intermediate-[OxyC acyl-carrier protein]

MetaCyc OxyC-tricyclic

Formed in:
- OxyC-monocyclic <=> 2 H2O + H+ + OxyC-tricyclic (rxn40912, EC 4.2.1.M10)
Consumed in:
- OxyC-tricyclic <=> H+ + ACP + Pretetramid (rxn43115)